Protein: Gabrg2 (gamma-aminobutyric acid type A receptor subunit gamma 2)
Species: Rattus norvegicus
Database: PhosphoSitePlus regulatory sites
Protein type: Channel, chloride; Channel, ligand-gated; Membrane protein, integral; Membrane protein, multi-pass; Transporter; Transporter, ion channel
UniProt: Q6PW52

Modified sites with a known effect (5):
- S329 phosphorylation: RKSLPKVsYVTAMDL | domain Neur_chan_memb | function: intracellular localization | process: neural plasticity; signaling pathway regulation | note: Nogo-A signaling | PMID 31618635
- S365 phosphorylation: FVSNRKPsKDKDKKK | domain Neur_chan_memb | function: receptor internalization, induced; intracellular localization | process: endocytosis, induced | PMID 20823221; 34657931; 34936876
- S381 phosphorylation: NPLLRMFsFKAPTID | domain Neur_chan_memb | function: intracellular localization | PMID 15235089
- Y411 phosphorylation: LQERDEEyGYECLDG | domain Neur_chan_memb | function: molecular association, regulation; receptor internalization, inhibited | process: neural plasticity; endocytosis, inhibited | protein binding: Src (induced); AP-2 alpha (disrupted) | PMID 11640929; 18305175
- Y413 phosphorylation: ERDEEYGyECLDGKD | domain Neur_chan_memb | function: molecular association, regulation; receptor internalization, inhibited | process: neural plasticity; endocytosis, inhibited | protein binding: Src (induced); AP-2 alpha (disrupted) | PMID 11640929; 18305175
